Relations of Homo sapiens WASH2P in Comparative Toxicogenomics Database, through Pathway Commons

WASH2P is affected by Arsenic [PMID 25304211]; N,N-diethyl-m-toluamide [PMID 28991164]; aristolochic acid A [PMID 33212167]; benzo[a]pyrene [PMID 27901495]; cisplatin [PMID 27392435]; fipronil [PMID 28991164]; perfluorohexanesulfonic acid [PMID 25812627]; perfluorononanoic acid [PMID 25812627]; perfluorooctane-1-sulfonic acid [PMID 25812627]; perfluorooctanoic acid [PMID 25812627]; quercetin [PMID 19729006].